Automatic matches of the figure's words to Homo sapiens gene names (unchecked): BRCA1, BRCA2, CGAS

Caption: PARPi effect in cancer cells and immune cells. Depicted in green are effects that are promoted by PARPi treatment, and effects that are inhibited by PARPi treatment are shown in red. (A) Synthetic lethality interaction of homologous recombination (HR)-deficient cancer cells and PARPi treatment leads to cancer cell death. (B) PARPi treatment also inhibits ADP-ribosylation of cGAS in cancer cells, thereby enhancing the cGAS/STING signaling pathway. (C) In macrophages, PARPi elevate levels of NAD+ and ROS. This shift in metabolism enhances the anti-tumorigenic function of macrophages. (D–G) PARPi up- and downregulate the transcription of various cytokines in both macrophages and T cells. (H) In cancer cells, PARPi treatment upregulates PD-L1 expression, which may have implications for the interaction between cancer cells and the immune system
Paper: Expanding the Perspective on PARP1 and Its Inhibitors in Cancer Therapy: From DNA Damage Repair to Immunomodulation. Flurina Böhi, et al. Biomedicines. 2024 Jul;12(7). PMC11275100, F1
Pathway figure: PARPi effect in cancer cells and immune cells
